Set: STAVANG_WT_29C/20C_UP
Species: Arabidopsis thaliana
Database: PlantGSEA
Description: Up-regulated-WT-temperature(Sample 29oC / Sample 20oC) (Table S1 PubmedID:19686536)

Successful plant survival depends upon the proper integration of information from the environment with endogenous cues to regulate growth and development. We have investigated the interplay between ambient temperature and hormone action during the regulation of hypocotyl elongation, and we have found that gibberellins (GAs) and auxin are quickly and independently recruited by temperature to modulate growth rate, whereas activity of brassinosteroids (BRs) seems to be required later on. Impairment of GA biosynthesis blocked the increased elongation caused at higher temperatures, but hypocotyls of pentuple DELLA knockout mutants still reduced their response to higher temperatures when BR synthesis or auxin polar transport were blocked. The expression of several key genes involved in the biosynthesis of GAs and auxin was regulated by temperature, which indirectly resulted in coherent variations in the levels of accumulation of nuclear GFP¨CRGA (repressor of GA1) and in the activity of the DR5 reporter. DNA microarray and genetic analyses allowed the identification of the transcription factor PIF4 (phytochrome-interacting factor 4) as a major target in the promotion of growth at higher temperature. These results suggest that temperature regulates hypocotyl growth by individually impinging on several elements of a pre-existing network of signaling pathways involving auxin, BRs, GAs, and PIF4
Authors: Liming Lai and Xijin Ge
Collection: Literature

Genes (100):
AT2G30550, C/VIF1, AT3G58930, AT5G04160, AT1G19530, AT4G27450, bZIP3, AT5G12110, SAUR23, AT1G29490, AT5G16360, HB-2, NAC089, HSP70, Hop3, AtCDC48B, AT5G12050, CYP707A3, LTP, SIS, IAA19, AT3G07090, AT3G10020, PCME, AT2G43670,
AT5G63040, LEA14, AT4G18425, SHD, NF-YB8, RBCS2B, J20, AT5G22730, PDIL2-2, AT3G57880, AT3G62860, AT2G29500, AT3G12050, AT4G30390, CR88, AT3G47510, AT2G32190, AT1G54050, PP2-A13, EPR1, CKA1, ATG8B, NF-YA7, PAP17, ASN1,
MBF1C, AT1G53560, NF-YC2, AT1G29420, AT5G02580, SAUR29, AT1G33055, AT2G42040, AT2G21820, YKT61, AT4G14385, GLP6, AT5G51540, PRR7, MCM6, NET1A, AT1G11380, SVL1, bZIP58, SAUR22, AT5G49210, AT5G51030, AT5G06980, DHNAT1, HSP101,
AT1G26800, AT5G22860, PIF4, AT3G50560, alpha-ADR, AT4G10330, AT1G77480, CYS2, AT4G33550, PDX1.2, PAO2, AT2G19310, AT4G14270, AT1G29430, AT5G54750, AT1G05340, AT1G67360, HYP1, RBCS1B, LCAT3, MIOX1, AT3G14200, GSTU5, AT1G29460, MTHSC70-2
